MNXR175274: NADP+-aldehyde reductase

Reaction: Alcohols (MNXM491162) + NADP(+) (MNXM5) = Aldehydes (MNXM491164) + NADPH (MNXM738702)
Not balanced or not checked.
EC numbers: 1.1.1.2 (alcohol dehydrogenase (NADP(+)))

The same reaction in each source database:
- ModelSEED rxn19096 (NADP+-aldehyde reductase; ALCOHOL-DEHYDROGENASE-NADPORNOP+-RXN.c; ALR 1; NADP+-dependent aldehyde reductase; NADP-alcohol dehydrogenase; NADPH-aldehyde reductase; NADPH-dependent aldehyde reductase; alcohol dehydrogenase (NADP); alcohol dehydrogenase (NADP+); alcohol:NADP+ oxidoreductase; aldehyde reductase (NADPH2); high-Km aldehyde reductase; low-Km aldehyde reductase; nonspecific succinic semialdehyde reductase): NADP + Alcohols = NADPH + H+ + Aldehydes
